Organism: Homo sapiens

Subunits
Heterogeneous nuclear ribonucleoprotein D0 (HNRNPD, UniProt Q14103). Binds with high affinity to RNA molecules that contain AU-rich elements (AREs) found within the 3'-UTR of many proto-oncogenes and cytokine mRNAs. Also binds to double- and single-stranded DNA sequences in a specific manner and functions a transcription factor. Each of the RNA-binding domains specifically can bind solely to a single-stranded non-monotonous 5'-UUAG-3' sequence and also weaker to the single-stranded 5'-TTAGGG-3' telomeric DNA repeat. Binds RNA oligonucleotides with 5'-UUAGGG-3' repeats more tightly than the telomeric single-stranded DNA 5'-TTAGGG-3' repeats. Binding of RRM1 to DNA inhibits the formation of DNA quadruplex structure which may play a role in telomere elongation. May be involved in translationally coupled mRNA turnover. Implicated with other RNA-binding proteins in the cytoplasmic deadenylation/translational and decay interplay of the FOS mRNA mediated by the major coding-region determinant of instability (mCRD) domain. May play a role in the regulation of the rhythmic expression of circadian clock core genes. Directly binds to the 3'UTR of CRY1 mRNA and induces CRY1 rhythmic translation. May also be involved in the regulation of PER2 translation.
Peptidyl-prolyl cis-trans isomerase NIMA-interacting 1 (PIN1, UniProt Q13526), EC 5.2.1.8. Peptidyl-prolyl cis/trans isomerase (PPIase) that binds to and isomerizes specific phosphorylated Ser/Thr-Pro (pSer/Thr-Pro) motifs in a subset of proteins, resulting in conformational changes in the proteins (PubMed:21497122, PubMed:22033920). Displays a preference for an acidic residue N-terminal to the isomerized proline bond. Regulates mitosis presumably by interacting with NIMA and attenuating its mitosis-promoting activity. Down-regulates kinase activity of BTK (PubMed:16644721). Can transactivate multiple oncogenes and induce centrosome amplification, chromosome instability and cell transformation. Required for the efficient dephosphorylation and recycling of RAF1 after mitogen activation (PubMed:15664191). Binds and targets PML and BCL6 for degradation in a phosphorylation-dependent manner (PubMed:17828269). Acts as a regulator of JNK cascade by binding to phosphorylated FBXW7, disrupting FBXW7 dimerization and promoting FBXW7 autoubiquitination and degradation: degradation of FBXW7 leads to subsequent stabilization of JUN (PubMed:22608923).

Enzyme or complex: PIN1-AUF1 complex